Organism: Thiobacillus denitrificans (strain ATCC 25259 / T1)

Sub-pathway: ADP-L-glycero-beta-D-manno-heptose from D-glycero-beta-D-manno-heptose 7-phosphate
Step 4 of 4: ADP-L-glycero-D-manno-heptose-6-epimerase, gene hldD (Tbd_0963), UniProt Q3SK74, EC 5.1.3.20
  ADP-D-glycero-beta-D-manno-heptose = ADP-L-glycero-beta-D-manno-heptose [RHEA:17577]
  Cofactors: NADP(+)
  Evidence for the pathway: by sequence model

Pathway: ADP-L-glycero-beta-D-manno-heptose biosynthesis (nucleotide-sugar biosynthesis) in Thiobacillus denitrificans (strain ATCC 25259 / T1).
